Formate hydrogenlyase subunit 5 (hycE, b2721, UniProt P16431); also called FHL subunit 5, Hydrogenase-3 component E

Organism: Escherichia coli K-12 MG1655
General function: Involved in oxidoreductase activity, acting on NADH or NADPH
Specific function: Specific function unknown

Metabolites:
Carbon dioxide; Formic acid; Hydrogen (gas); Hydrogen ion; Ubiquinol-8; Ubiquinone-8

Gene Ontology:
Function: binding; catalytic activity; cation binding; cofactor binding; ferredoxin hydrogenase activity; ion binding; metal ion binding; NAD or NADH binding; NADH dehydrogenase (quinone) activity; NADH dehydrogenase (ubiquinone) activity; NADH dehydrogenase activity; nickel ion binding; nucleotide binding; oxidoreductase activity; oxidoreductase activity, acting on hydrogen as donor; oxidoreductase activity, acting on hydrogen as donor, iron-sulfur protein as acceptor; oxidoreductase activity, acting on NADH or NADPH; quinone binding; transition metal ion binding
Process: metabolic process; oxidation reduction

References:
PMID 9278503, PMID 2187144, PMID 16738553, PMID 8125094